Curated chemical-gene interactions, Comparative Toxicogenomics Database
Organism: Rattus norvegicus

The compound results in decreased activity of protein:
- Ache (PMID 11985885)
- Cat (PMID 26240163)
- Gpt (PMID 20843270)

The compound results in increased expression of protein:
- Ptgs2, Tnf (PMID 20843270)

The compound results in increased activity of protein:
- Mpo (PMID 26240163)

Interactions in context:
- ginsenoside Rg3 inhibits the reaction [the compound results in decreased activity of CAT protein] (PMID 26240163)
- ginsenoside Rg3 inhibits the reaction [the compound results in increased activity of MPO protein] (PMID 26240163)
- 3,4-dihydroxyphenyllactic acid inhibits the reaction [the compound results in increased expression of PTGS2 protein] (PMID 20843270)
- 3,4-dihydroxyphenyllactic acid inhibits the reaction [the compound results in increased expression of TNF protein] (PMID 20843270)
- ginsenoside Rg3 inhibits the reaction [the compound results in increased expression of TNF protein] (PMID 26240163)

Effects on cell and tissue processes:
- 3,4-dihydroxyphenyllactic acid inhibits the reaction [[the compound affects arachidonic acid metabolic process] which results in increased abundance of Thromboxane B2], in Plasma (PMID 20843270)
- the compound affects arachidonic acid metabolic process, in Plasma (PMID 20843270)
- [the compound affects arachidonic acid metabolic process] which results in increased abundance of Thromboxane B2, in Plasma (PMID 20843270)
- the compound affects glutathione metabolic process, in Lung (PMID 26240163)
- [the compound affects glutathione metabolic process] which results in decreased abundance of Glutathione, in Lung (PMID 26240163)
- ginsenoside Rg3 inhibits the reaction [[the compound affects glutathione metabolic process] which results in decreased abundance of Glutathione], in Lung (PMID 26240163)
- the compound results in decreased L-aspartate:2-oxoglutarate aminotransferase activity, in Liver (PMID 20843270)
- the compound results in increased leukocyte migration involved in inflammatory response, in Liver (PMID 20843270)
- the compound results in increased leukocyte migration involved in inflammatory response, in Lung (PMID 26240163)
- ginsenoside Rg3 inhibits the reaction [the compound results in increased leukocyte migration involved in inflammatory response], in Lung (PMID 26240163)
- the compound results in increased lipid oxidation, in Lung (PMID 26240163)
- [the compound results in increased lipid oxidation] which results in increased abundance of Malondialdehyde, in Lung (PMID 26240163)
- ginsenoside Rg3 inhibits the reaction [[the compound results in increased lipid oxidation] which results in increased abundance of Malondialdehyde], in Lung (PMID 26240163)
- the compound results in decreased superoxide dismutase activity, in Lung (PMID 26240163)
- ginsenoside Rg3 inhibits the reaction [the compound results in decreased superoxide dismutase activity], in Lung (PMID 26240163)

Compound: dimethoxon (MeSH C002302)
